Ncoa3: innate immunity interactions
Curated in InnateDB. Organism: Mus musculus.

Ep300 physically interacts with Ncoa3 (physical interaction). anti tag coimmunoprecipitation, kidney cell line, PMID 15145939
GLI1 interacts with Ncoa3 (physical association). two hybrid, PMID 14611647
Lgals3 interacts with Ncoa3 (physical association). two hybrid, PMID 14611647
Ncoa3 physically associates with Ncoa3 (physical association). two hybrid, PMID 14611647
Pias1 interacts with Ncoa3 (physical association). two hybrid, PMID 14611647
Stat6 physically interacts with Ncoa3 (physical interaction). anti tag coimmunoprecipitation, kidney cell line, PMID 15145939
Sufu interacts with Ncoa3 (physical association). two hybrid, PMID 14611647
Zfp219 interacts with Ncoa3 (physical association). two hybrid, PMID 14611647